Category: intermembrane space
Organism: Homo sapiens
Source: Membranome, side

Members (53):
- AATK, ACSL5, ARMCX1, ARMCX2, ARMCX3, ARMCX6, ATAD1, ATAD3A, ATAD3B, ATP5MF, ATP5MG, ATP5MJ, ATP5MK, ATP5PB, BCS1L, CISD1, CISD2, COX14, CTDNEP1, DNAJC15, DNAJC19, EXD2, FAM162A, FAM209A, FAM209B, GDAP1, LSMEM2, MIEF1, MIEF2, MIGA1, MT-ATP8, MTDH, MTX1, NDUFA1, NDUFA3, NDUFB1, NDUFB11, NDUFB8, NDUFC1, PET100, PGRMC2, PINK1, PLD6, PRNP, RMDN2, RMDN3, SLC27A3, SNN, STMP1, TOMM20
- TOMM20L, TOMM70, USP30